Pathway: hydrogen sulfide biosynthesis
Organism: Escherichia coli O6:K15:H31 (strain 536 / UPEC)

Class: Sulfur metabolism

Sub-pathway: sulfite from sulfate
Step 1 of 3: Sulfate adenylyltransferase subunit 2, gene cysD (ECP_2734), UniProt Q0TEA6, EC 2.7.7.4
  sulfate + ATP + H(+) = adenosine 5'-phosphosulfate + diphosphate [RHEA:18133]
  Function: With CysN forms the ATP sulfurylase (ATPS) that catalyzes the adenylation of sulfate producing adenosine 5'-phosphosulfate (APS) and diphosphate, the first enzymatic step in sulfur assimilation pathway. APS synthesis involves the formation of a high-energy phosphoric-sulfuric acid anhydride bond driven by GTP hydrolysis by CysN coupled to ATP hydrolysis by CysD.
  Evidence for the pathway: by sequence model
Step 1 of 3: Sulfate adenylyltransferase subunit 1, gene cysN (ECP_2733), UniProt Q0TEA7, EC 2.7.7.4
  sulfate + ATP + H(+) = adenosine 5'-phosphosulfate + diphosphate [RHEA:18133]
  Evidence for the pathway: by sequence model
Step 2 of 3: Adenylyl-sulfate kinase, gene cysC (ECP_2732), UniProt Q0TEA8, EC 2.7.1.25
  adenosine 5'-phosphosulfate + ATP = 3'-phosphoadenylyl sulfate + ADP + H(+) [RHEA:24152]
  Function: Catalyzes the synthesis of activated sulfate.
  Evidence for the pathway: by sequence model
Step 3 of 3: Phosphoadenosine 5'-phosphosulfate reductase, gene cysH (ECP_2736), UniProt Q0TEA4, EC 1.8.4.8
  [thioredoxin]-disulfide + sulfite + adenosine 3',5'-bisphosphate + 2 H(+) = [thioredoxin]-dithiol + 3'-phosphoadenylyl sulfate [RHEA:11724]
  Location: Cytoplasm
  Evidence for the pathway: by sequence model

Sub-pathway: hydrogen sulfide from sulfite (NADPH route)
Step 1 of 1: Sulfite reductase [NADPH] hemoprotein beta-component, gene cysI (ECP_2737), UniProt Q0TEA3, EC 1.8.1.2
  hydrogen sulfide + 3 NADP(+) + 3 H2O = sulfite + 3 NADPH + 4 H(+) [RHEA:13801]
  Cofactors: siroheme, [4Fe-4S] cluster
  Evidence for the pathway: by sequence model
Step 1 of 1: Sulfite reductase [NADPH] flavoprotein alpha-component, gene cysJ (ECP_2738), UniProt Q0TEA2, EC 1.8.1.2
  hydrogen sulfide + 3 NADP(+) + 3 H2O = sulfite + 3 NADPH + 4 H(+) [RHEA:13801]
  Cofactors: FAD, FMN
  Evidence for the pathway: by sequence model
